Methionine metabolism in Clostridium acetobutylicum ATCC 824
Subsystem of OptFlux repository model iCAC490, a genome-scale metabolic model of Clostridium acetobutylicum ATCC 824. It holds 10 reactions and 9 genes.

- Succinyl-CoA + L-Homoserine ⇌ CoA + 0.01 H+ + O-Succinyl-L-homoserine in the cytoplasm. Succinyl-CoA:L-homoserine O-succinyltransferase (EC 2.3.1.46), encoded by CAC1825.
- H2O + 0.03 H+ + O-Succinyl-L-homoserine ⇌ NH3 + Succinate + 2-Oxobutanoate in the cytoplasm. O-Succinyl-L-homoserine succinate-lyase (deaminating (EC 2.5.1.48), encoded by CAC0390|CAC0930.
- L-Cysteine + O-Succinyl-L-homoserine ⇌ Succinate + 0.96 H+ + Cystathionine in the cytoplasm. O-Succinyl-L-homoserine succinate-lyase (adding cysteine) (EC 2.5.1.48), encoded by CAC0390|CAC0930.
- H2O + H+ + Cystathionine → NH3 + Pyruvate + L-Homocysteine in the cytoplasm. L-cystathionine L-homocysteine-lyase (deaminating pyruvate-forming) (EC 4.4.1.8), encoded by CAC0391.
- H2O + S-Adenosyl-L-homocysteine + 0.02 H+ ⇌ L-Homocysteine + Adenosine in the cytoplasm. S-Adenosyl-L-homocysteine hydrolase (EC 3.3.1.1), encoded by Unassigned.
- S-Adenosyl-L-methionine + L-Homocysteine ⇌ S-Adenosyl-L-homocysteine + L-Methionine + 2 H+ in the cytoplasm. S-Adenosyl-L-methionine:L-homocysteine S-methyltransferase (EC 2.1.1.10), encoded by CAC3348.
- H2O + S-Adenosyl-L-homocysteine + 0.03 H+ → Adenine + S-Ribosyl-L-homocysteine in the cytoplasm. S-Adenosyl-L-homocysteine homocysteinylribohydrolase (EC 3.2.2.9), encoded by CAC2117.
- H2O + 0.01 H+ + S-Ribosyl-L-homocysteine ⇌ D-Ribose + L-Homocysteine in the cytoplasm. S-(5-deoxy-D-ribos-5-yl)-L-homocysteine homocysteine-lyase (EC 4.4.1.21), encoded by CAC2942.
- 0.01 H+ + L-Homocysteine + 5-Methyltetrahydrofolate ⇌ L-Methionine + Tetrahydrofolate in the cytoplasm. 5-Methyltetrahydrofolate:L-homocysteine S-methyltransferase (EC 2.1.1.13), encoded by CAC0578.
- H2O + ATP + L-Methionine + 1.09 H+ → Orthophosphate + Diphosphate + S-Adenosyl-L-methionine in the cytoplasm. ATP:L-methionine S-adenosyltransferase (EC 2.5.1.6), encoded by CAC2856.